Pyruvate Metabolism in Trypanosoma cruzi Dm28c
Subsystem of iIS312_Epimastigote, a genome-scale metabolic model of Trypanosoma cruzi Dm28c. It holds 9 reactions and 9 genes.

1. Malic enzyme  NAD   mitochondrial (ME1m), EC 1.1.1.38, 1.1.1.39
   L-Malate + NAD+ → CO2 + NADH + Pyruvate  (mitochondria)
   Genes: TCDM_00812

2. Pyruvatedehydrogenase(lipoamide) (PDHam1m)
   Pyruvate + Thiamine diphosphate ⇌ 2-(alpha-Hydroxyethyl)thiamine diphosphate + CO2  (mitochondria)
   Genes: TCDM_05264

3. Pyruvate dehydrogenase (lipoamide), mitochondrial irreversible (PDHam2mi), EC 1.2.4.1
   2-(alpha-Hydroxyethyl)thiamine diphosphate + Lipoamide C8H15NOS2 ⇌ S-Acetyldihydrolipoamide + Thiamine diphosphate  (mitochondria)
   Genes: TCDM_03948

4. Pyruvatedehydrogenase(dihydrolipoamideS-acetyltransferase) (PDHe2)
   S-Acetyldihydrolipoamide + CoA + H+ → Acetyl-CoA + Dihydrolipoamide C8H17NOS2  (mitochondria)
   Genes: TCDM_04684 or TCDM_04768

5. Acetatesuccinatecoatransferase (ASCTmr)
   Acetyl-CoA + Succinate ⇌ Acetate + Succinyl-CoA  (mitochondria)
   Genes: TCDM_01578

6. Glycine cleavage complex  lipoamide   mitochondrial (GCC2cm), EC 1.8.1.4
   Dihydrolipoamide C8H17NOS2 + NAD+ → H+ + Lipoamide C8H15NOS2 + NADH  (mitochondria)
   Genes: TCDM_10742

7. L alanine transaminase  mitochondrial (ALATA_Lm), EC 2.6.1.2
   L-Glutamate + Pyruvate → 2-Oxoglutarate + L-Alanine  (mitochondria)
   Genes: TCDM_05026

8. Malic enzyme (NAD) (ME1), EC 1.1.1.38, 1.1.1.39
   L-Malate + NAD+ → CO2 + NADH + Pyruvate  (cytosol)
   Genes: TCDM_00813

9. L-alanine transaminase (ALATA_L), EC 2.6.1.2
   L-Glutamate + Pyruvate → 2-Oxoglutarate + L-Alanine  (cytosol)
   Genes: TCDM_05026

Genes: TCDM_05026, TCDM_01578, TCDM_03948, TCDM_05264, TCDM_10742, TCDM_04684, TCDM_04768, TCDM_00812, TCDM_00813